Schematic overview of the autophagic pathway and potential drug target points of the pathway
Targeting Autophagy in Cancer: Update on Clinical Trials and Novel Inhibitors. Cynthia I. Chude, et al. Int J Mol Sci. 2017 Jun;18(6):1279. PMC5486101, F1

Schematic overview of the autophagic pathway and potential drug target points of the pathway. The autophagic pathway involves the following steps: induction, nucleation, maturation and degradation. Initiation of the pathway begins with growth factors signaling the activation of the mammalian target of rapamycin (mTORC1). The Unc-51-like kinase 1 (ULK1) complex consisting of autophagy-related gene 13 (ATG13) and family interacting protein of 200 Kd ( FIP200) is required to initiate Beclin 1 class III PI3K complex, which is responsible for initiating the Vacuolar Protein Sorting Protein 34 (Vps34), Beclin 1, ATG14L, p150 complex that initiates the formation of the phagophore membrane. ATG12-ATG5 and the microtubule-associated protein light chain 3 (LC3) conjugates are essential for the formation of the autophagosome and its degradation in the lysosome.

Possible Homo sapiens genes, matched automatically to the figure's text: ATG101, ATG13, ULK1, ATG7, ATG3, ATG5, ATG12, ATG16L1, ATG10
